LIMS1 (Homo sapiens): relations recorded in Comparative Toxicogenomics Database
Gene-to-gene relations here were derived automatically, often by joining two papers through a shared chemical. They need not mean that one gene acts on the other.

LIMS1 has its expression controlled by INS [PMID 28628672].
LIMS1 has its state changed by AQP7 [PMID 11972053, 32406909]; AQP9 [PMID 11972053, 19341753, 32406909]; AS3MT [PMID 28537708, 32406909]; CTSL [PMID 23968587, 32406909]; GSTO1 [PMID 16930657, 32406909]; PNP [PMID 12928150, 19248796, 32406909]; SLCO1B1 [PMID 16479312, 32406909].
LIMS1 is affected by 2,2',4,4'-Tetrabromodiphenyl ether [PMID 31675489]; 2,4,6-tribromophenol [PMID 31675489]; 2,4-dibromophenyl 2,4,6-tribromophenyl ether [PMID 31675489]; 3,3',5,5'-tetrabromobisphenol A [PMID 31675489]; 3-isobutyl-1-methyl-7H-xanthine [PMID 28628672]; 5-aza-2'-deoxycytidine [PMID 19194470]; 5-azacytidine [PMID 19194470]; Aroclor 1254 [PMID 16934159]; Vincristine [PMID 23649840]; aflatoxin B1 [PMID 27153756]; all-trans-retinoic acid [PMID 21934132, 33167477]; aristolochic acid A [PMID 33212167]; arsenite(3-) [PMID 32406909]; benzo[a]pyrene [PMID 27901495]; bis(2-ethylhexyl) phthalate [PMID 31163220]; bisphenol A [PMID 28628672, 31601247, 31675489, 35999755]; bortezomib [PMID 20977926]; calcitriol [PMID 21592394]; cisplatin [PMID 27392435]; cobalt dichloride [PMID 19376846, 24386269]; copper(II) sulfate [PMID 19549813]; crocidolite asbestos [PMID 25757056]; cyclosporin A [PMID 20106945, 25562108]; decabromodiphenyl ether [PMID 31675489]; dexamethasone [PMID 28628672].
LIMS1 is affected by indometacin [PMID 28628672]; ivermectin [PMID 32959892]; phenobarbital [PMID 19159669]; sodium dichromate [PMID 17685462]; temozolomide [PMID 31758290]; tert-butyl hydroperoxide [PMID 15336504]; testosterone [PMID 21592394]; testosterone enanthate [PMID 17440010]; thimerosal [PMID 27188386]; valproic acid [PMID 29154799].
LIMS1 is in a complex with G3BP1.